ATP6V0D1 (Homo sapiens): relations recorded in HumanCyc
The pairs below are inferred automatically from reactions and complexes. Any citations are for those, not for the pair itself.

ATP6V0D1 catalyses a step that follows the step catalysed by AK1 [PMID 40615, 9572882, 9916796, 10888887, 11912132, 17662945 and 3 more]; AK2 [PMID 9572882, 9916796, 10888887, 18157129, 18632794, 19113919]; AK3 [PMID 9572882, 9916796, 10888887, 18157129, 18632794, 19113919]; AK4 [PMID 9572882, 9916796, 10888887, 18157129, 18632794, 19113919]; AK5 [PMID 9572882, 9916796, 10215863, 10888887, 18157129, 18632794 and 1 more]; AK7 [PMID 9572882, 9916796, 10888887, 18157129, 18632794, 19113919]; AK8 [PMID 9572882, 9916796, 10888887, 18157129, 18632794, 19113919]; DNM1 [PMID 9572882, 9916796, 10888887, 18157129, 18632794, 19113919]; DNM1L [PMID 9572882, 9916796, 10888887, 18157129, 18632794, 19113919]; DNM2 [PMID 9572882, 9916796, 10888887, 18157129, 18632794, 19113919]; DNM3 [PMID 9572882, 9916796, 10888887, 18157129, 18632794, 19113919]; GUK1 [PMID 177353, 211390, 6248551, 8663313, 9572882, 9916796 and 5 more]; LHPP [PMID 9572882, 9916796, 10888887, 18157129, 18632794, 19113919]; LSG1 [PMID 9572882, 9916796, 10888887, 18157129, 18632794, 19113919]; MTG1 [PMID 9572882, 9916796, 10888887, 18157129, 18632794, 19113919]; NADK [PMID 9572882, 9916796, 10888887, 11594753, 18157129, 18632794 and 1 more]; NAXD [PMID 9572882, 9916796, 10888887, 18157129, 18632794, 19113919 and 1 more]; NME1 [PMID 9572882, 9916796, 9924799, 10224039, 10888887, 12628346 and 3 more]; NME2 [PMID 9572882, 9916796, 9924799, 10224039, 10888887, 12628346 and 3 more]; NME2P1 [PMID 9572882, 9916796, 10888887, 18157129, 18632794, 19113919]; NME3 [PMID 9572882, 9916796, 10224039, 10888887, 12628346, 18157129 and 2 more]; NME4 [PMID 9098850, 9572882, 9916796, 10224039, 10888887, 12628346 and 3 more]; NME5 [PMID 9572882, 9916796, 10224039, 10888887, 12628346, 18157129 and 2 more]; NME6 [PMID 9572882, 9916796, 10224039, 10888887, 12628346, 18157129 and 2 more]; NME7 [PMID 9572882, 9916796, 10224039, 10888887, 12628346, 18157129 and 2 more].
ATP6V0D1 catalyses a step that follows the step catalysed by NOCT [PMID 9572882, 9916796, 10888887, 18157129, 18632794, 19113919 and 1 more]; NTPCR [PMID 9572882, 9916796, 10888887, 17291528, 18157129, 18632794 and 1 more]; PPA1 [PMID 9572882, 9916796, 10888887, 18157129, 18632794, 19113919]; PPA2 [PMID 9572882, 9916796, 10888887, 18157129, 18632794, 19113919]; PRUNE1 [PMID 9572882, 9916796, 10888887, 18157129, 18632794, 19113919].
ATP6V0D1 catalyses a step that precedes the step catalysed by ADCY1 [PMID 9572882, 9916796, 10888887, 18157129, 18632794, 19113919]; ADCY10 [PMID 9572882, 9916796, 10888887, 18157129, 18632794, 19113919]; ADCY2 [PMID 9572882, 9916796, 10888887, 18157129, 18632794, 19113919]; ADCY3 [PMID 9572882, 9916796, 10888887, 18157129, 18632794, 19113919]; ADCY4 [PMID 9572882, 9916796, 10888887, 18157129, 18632794, 19113919]; ADCY5 [PMID 9572882, 9916796, 10888887, 18157129, 18632794, 19113919]; ADCY6 [PMID 9572882, 9916796, 10888887, 18157129, 18632794, 19113919]; ADCY7 [PMID 9572882, 9916796, 10888887, 18157129, 18632794, 19113919]; ADCY8 [PMID 9572882, 9916796, 10888887, 18157129, 18632794, 19113919]; ADCY9 [PMID 9572882, 9916796, 10888887, 18157129, 18632794, 19113919]; CGAS [PMID 9572882, 9916796, 10888887, 18157129, 18632794, 19113919 and 1 more]; ENTPD1 [PMID 8529670, 8955160, 9572882, 9916796, 10888887, 18157129 and 2 more]; ENTPD3 [PMID 9572882, 9916796, 10888887, 18157129, 18632794, 19113919]; ENTPD8 [PMID 9572882, 9916796, 10888887, 18157129, 18632794, 19113919]; NADK [PMID 9572882, 9916796, 10888887, 11594753, 18157129, 18632794 and 1 more]; NME1 [PMID 9572882, 9916796, 9924799, 10224039, 10888887, 12628346 and 3 more]; NME2 [PMID 9572882, 9916796, 9924799, 10224039, 10888887, 12628346 and 3 more]; NME2P1 [PMID 9572882, 9916796, 10888887, 18157129, 18632794, 19113919]; NME3 [PMID 9572882, 9916796, 10224039, 10888887, 12628346, 18157129 and 2 more]; NME4 [PMID 9098850, 9572882, 9916796, 10224039, 10888887, 12628346 and 3 more]; NME5 [PMID 9572882, 9916796, 10224039, 10888887, 12628346, 18157129 and 2 more]; NME6 [PMID 9572882, 9916796, 10224039, 10888887, 12628346, 18157129 and 2 more]; NME7 [PMID 9572882, 9916796, 10224039, 10888887, 12628346, 18157129 and 2 more]; OAS1 [PMID 3753689, 9572882, 9916796, 10888887, 18157129, 18632794 and 1 more]; OAS2 [PMID 3350819, 9572882, 9916796, 10888887, 18157129, 18632794 and 1 more].
ATP6V0D1 catalyses a step that precedes the step catalysed by OAS3 [PMID 3350819, 9572882, 9880533, 9916796, 10888887, 18157129 and 2 more].